Text mining of the figure suggests these Homo sapiens genes: WNT5A, WNT7B, WNT6, WNT10B, DVL2, WNT7A, DVL1, WNT2, WNT3, WNT9A, WNT1, WNT8B, APC, WNT5B, WNT3A, TCF7, CTNNB1, WNT11, DVL3, WNT8A, WNT16, WNT4, WNT10A, WNT2B, AXIN2, WNT9B, AXIN1

Caption: Wnt/β-catenin signaling. Upon ligation with Wnt to frizzled receptor, Wnt/β-catenin signaling pathway gets activated. This results in breakdown of the destruction complex thereby stabilizing β-catenin. Accumulated β-catenin in nucleus acts as a co-activator of TCF family of transcription factors and initiate transcription of Wnt related genes
Paper: Wnt Signaling: Role in Regulation of Haematopoiesis. Ram Babu Undi, et al. Indian J Hematol Blood Transfus. 2016 Jun;32(2):123-134. PMC4789002, Fig. 3
Pathway figure: Wnt/Beta-catenin signaling
